Relations of Homo sapiens CERNA1 in Comparative Toxicogenomics Database, through Pathway Commons

CERNA1 is affected by S-(1,2-dichlorovinyl)-L-cysteine [PMID 35811015]; lipopolysaccharide [PMID 35811015].